Sensitization induction of the intestinal tract by food proteins
Adverse outcome pathway 259, AOP-Wiki. Short name: impARAS

Abstract:
The introduction of whole new foods in a population may lead to sensitization and food allergy. This constitutes a potential public health problem and a challenge to risk assessors and managers as the existing understanding of the pathophysiological processes and the currently available biological tools for prediction of the risk for food allergy development and the severity of the reaction are not sufficient.
There is a substantial body of in vivo and in vitro data describing molecular and cellular events potentially involved in food sensitization. However, these events have not been organized in a sequence of related events that is plausible to result in sensitization, and useful to challenge current hypotheses.
The aim of this AOP was to collect and structure the current mechanistic understanding of sensitization induction to food proteins by applying the concept of adverse outcome pathway (AOP).
The proposed AOP for food sensitization is based on information on molecular and cellular mechanisms and pathways evidenced to be involved in sensitization by food and food proteins and uses the AOPs for chemical skin sensitization and respiratory sensitization induction as templates. available mechanistic data on protein respiratory sensitization were included to fill out gaps in the understanding of how proteins may affect cells, cell-cell interactions and tissue homeostasis. Analysis revealed several key events (KE) and biomarkers that may have potential use in testing and assessment of proteins for their sensitizing potential.
The application of the AOP concept to structure mechanistic in vivo and in vitro knowledge has made it possible to identify methods, each addressing a specific KE, that provide information about the food allergenic potential of new proteins. When applied in the context of an integrated strategy these methods may reduce, if not replace, current animal testing approaches.

No key events are listed yet.

Background:
Consumers are exposed to increasing numbers of novel proteins or protein-containing products (e.g. insect burgers or proteins derived from bacteria grown on waste streams). These sustainable protein-rich food products are to solve the food insecurity problem but require a comprehensive risk assessment complying with the European ‘Novel Food’ law.
Additional knowledge and biological tools are needed to support the prediction of the risk for food allergy development and the potential severity of the reaction. This constitutes a major public health problem and a challenge to risk assessors and managers.
Like other allergies, food allergy has a non-symptomatic sensitization phase and a symptomatic elicitation phase. Food-associated adverse reactions can be immunoglobulin E (IgE) mediated, non-IgE mediated or both. This AOP focusses on the current understanding of the cellular and molecular mechanisms driving sensitization induction resulting in IgE-mediated allergy.
The mode of action (MOA) of sensitization and IgE mediated allergy to food proteins in predisposed individuals is poorly understood. It is recognized that food processing, oral uptake and digestion affect the characteristics of food and food proteins. Thus, acquiring a good understanding of the MOA requires well-characterized food and food protein samples for in vivo challenges in animals or preferentially humans. Such samples are now made available by the NFOGEST Cost Action.
There is a substantial body of in vivo and in vitro data describing molecular and cellular events potentially involved in food sensitization. However, these events have not been organized in a sequence of related events that is plausible to result in sensitization, and useful to challenge current hypotheses.
The aim of this AOP is to collect and structure the current mechanistic understanding of sensitization
induction to food proteins.